Glyceraldehyde-3-phosphate dehydrogenase (gene GAP, UniProt Q59906, HMDBP13231); also called GAPDH, NAD-dependent glyceraldehyde-3-phosphate dehydrogenase, Plasmin receptor, Plasminogen-binding protein

Organism: Streptococcus dysgalactiae subsp. equisimilis
EC: 1.2.1.12
Specific function: Catalyzes the oxidative phosphorylation of glyceraldehyde 3-phosphate (G3P) to 1,3-bisphosphoglycerate (BPG) using the cofactor NAD. The first reaction step involves the formation of a hemiacetal intermediate between G3P and a cysteine residue, and this hemiacetal intermediate is then oxidized to a thioester, with concomitant reduction of NAD to NADH. The reduced NADH is then exchanged with the second NAD, and the thioester is attacked by a nucleophilic inorganic phosphate to produce BPG.
Domains: Gp_dh_C (PF02800), Gp_dh_N (PF00044)

Reactions:
reaction R01061 (experimental data)

Pathways:
glycolysis

Associated metabolites:
Hemiacetal

Gene Ontology:
Biological process: glycolysis; glucose metabolic process
Cellular component: cytoplasm
Molecular function: NADP binding; glyceraldehyde-3-phosphate dehydrogenase (NAD+) (phosphorylating) activity; NAD binding